Organism: Methanocaldococcus jannaschii (strain ATCC 43067 / DSM 2661 / JAL-1 / JCM 10045 / NBRC 100440) (Methanococcus jannaschii)

Member: FeMo cofactor biosynthesis protein NifB, gene nifB (MJ1093), UniProt Q58493, EC 4.-.-.-
  Cofactors: [4Fe-4S] cluster
  Function: Involved in the biosynthesis of the iron-molybdenum cofactor (FeMo-co or M-cluster) found in the dinitrogenase enzyme of the nitrogenase complex in nitrogen-fixing microorganisms. NifB catalyzes the crucial step of radical SAM-dependent carbide insertion that occurs concomitant with the insertion of a 9th sulfur and the rearrangement/coupling of two [4Fe-4S] clusters into a [8Fe-9S-C] cluster, the precursor to the M-cluster.
  Evidence for the pathway: by similarity

Pathway: Fe-Mo cofactor biosynthesis (cofactor biosynthesis) in Methanocaldococcus jannaschii (strain ATCC 43067 / DSM 2661 / JAL-1 / JCM 10045 / NBRC 100440) (Methanococcus jannaschii).
